The Aromatic Oligoamide Macrocycle Nanopore (OmnNP) Family (TC 1.D.52)

Transporter Classification Database family. Class 1: Channels/Pores; subclass 1.D: Non-Ribosomally Synthesized Channels.

Oligoamide macrocycles 1d and 1e, which carry membrane-compatible side chains and contain hydrophilic, noncollapsible cavities, mediate high ion fluxes across lipid bilayers, as demonstrated by results from 23Na NMR and planar bilayer conductance measurements. The measured transmembrane single channel currents are very high, rivaling those typically associated with pore-forming protein toxins. Thus, large, highly conducting channels based on nanopores formed by oligoamide macrocycles has been achieved (Helsel et al. 2008).

A series of rigid phenylene vinylene macrocycles and phenylene ethynylene macrocycles with various substituents have been investigated as transmembrane ion channels (Hu et al. 2016). The length and polarity of the substituents have a significant effects on ion channel formation and the mass transport efficiency.

Macrocycles with strong aggregation properties facilitate ion passage across lipid bilayers. Oligoamide macrocycles 29-H and 29-NHare effective Cl- channels with long-lasting single conductance states that are consistent with nm-sized pores. The PK+/PCl- is 9 for 29-H and 3.5 for 29-NH2. Thus, both channels are cation selective, but 29-NH2 shows enhancement for Cl- conductance (Gale et al. 2017). These two channels have the same outer surface but different internal functional groups.